m_156_03182016 (BioModels MODEL2204300002): Reactions with no subsystem (part 3 of 6)
Organism: an unnamed organism
966 reactions and 404 genes.

reaction | equation | compartment | EC | gene rule | PMID
AMMQT8: S-adenosylmethione:2-demthylmenaquinone methyltransferase (menaquinone 8) | 2-Demethylmenaquinone 8 + S-Adenosyl-L-methionine + H+ => S-Adenosyl-L-homocysteine + Menaquinol 8 | cytosol | - | PROKKA_02057 | -
AHCi: Adenosylhomocysteinase | S-Adenosyl-L-homocysteine + H2O <=> Adenosine + L-Homocysteine | cytosol | 3.3.1.1 | - | -
CYSTS_2: Cystathionine b synthase | L-Homocysteine + L-Serine => H2O + L Cystathionine | cytosol | - | - | -
CYSTGL_1: Cystathionine g lyase | H2O + L Cystathionine => 2-Oxobutanoate + L-Cysteine + Ammonium | cytosol | - | PROKKA_01695 | -
METB1: Metb1 | L-Cysteine + O Acetyl L homoserine => Acetate + L-Cystathionine + H+ | cytosol | 2.5.1.48 | PROKKA_01695 | -
CYSTGL: Cystathionine g lyase | L-Cystathionine + H2O => 2-Oxobutanoate + L-Cysteine + Ammonium | cytosol | 4.4.1.1 | PROKKA_01695 | -
PPNCL2: Phosphopantothenate-cysteine ligase | D-4'-Phosphopantothenate + CTP + L-Cysteine => N-((R)-4-Phosphopantothenoyl)-L-cysteine + CMP + H+ + Diphosphate | cytosol | 6.3.2.5 | PROKKA_01299 | -
SCYSDS: SUF Cysteine desulfuration | L-Cysteine + SufSE sulfur acceptor complex => L-Alanine + SufSE with bound sulfur | cytosol | - | - | -
ALATA_L: L-alanine transaminase | 2-Oxoglutarate + L-Alanine <=> L-Glutamate + Pyruvate | cytosol | 2.6.1.2 | PROKKA_00818 | -
ASPTA: Aspartate transaminase | 2-Oxoglutarate + L-Aspartate <=> L-Glutamate + Oxaloacetate | cytosol | 2.6.1.1 | PROKKA_00818 or PROKKA_02011 | -
GLNS: Glutamine synthetase | ATP + L-Glutamate + Ammonium => ADP + L-Glutamine + H+ + Phosphate | cytosol | 6.3.1.2 | PROKKA_01004 or (PROKKA_01004 and PROKKA_01607) | -
ADCS: 4-amino-4-deoxychorismate synthase | Chorismate + L-Glutamine => 4-amino-4-deoxychorismate + L-Glutamate | cytosol | 2.6.1.85 | PROKKA_00591 or PROKKA_02141 | -
ADCL: 4-aminobenzoate synthase | 4-amino-4-deoxychorismate => 4-Aminobenzoate + H+ + Pyruvate | cytosol | 4.1.3.38 | PROKKA_00272 or PROKKA_01317 | -
FOLD3: Dihydropteroate synthase | 4-Aminobenzoate + 2 Amino 4 hydroxy 6 hydroxymethyl 7 8 dihydropteridine diphosphate C7H8N5O8P2 => Dihydropteroate + Diphosphate | cytosol | 2.5.1.15 | PROKKA_00510 | -
DHDPS: Dihydrodipicolinate synthase | L-Aspartate 4-semialdehyde + Pyruvate => 2,3-Dihydrodipicolinate + H+ + 2 H2O | cytosol | - | PROKKA_00050 | -
DHDPRy: Dihydrodipicolinate reductase (NADPH) | 2,3-Dihydrodipicolinate + H+ + Nicotinamide adenine dinucleotide phosphate - reduced => Nicotinamide adenine dinucleotide phosphate + 2,3,4,5-Tetrahydrodipicolinate | cytosol | 1.3.1.26 | PROKKA_00052 | -
THDPS: Tetrahydrodipicolinate succinylase | H2O + Succinyl-CoA + 2,3,4,5-Tetrahydrodipicolinate => Coenzyme A + N-Succinyl-2-L-amino-6-oxoheptanedioate | cytosol | 2.3.1.117 | PROKKA_00882 | -
SDPTA: Succinyldiaminopimelate transaminase | 2-Oxoglutarate + N-Succinyl-LL-2,6-diaminoheptanedioate <=> L-Glutamate + N-Succinyl-2-L-amino-6-oxoheptanedioate | cytosol | 2.6.1.17 | PROKKA_00875 | -
GLUDxi: Glutamate dehydrogenase  NAD | L-Glutamate + H2O + Nicotinamide adenine dinucleotide => 2-Oxoglutarate + H+ + Nicotinamide adenine dinucleotide - reduced + Ammonium | cytosol | 1.4.1.2, 1.4.1.3, 1.4.1.4 | PROKKA_00615 | -
2S6HCCi: 2 succinyl 6 hydroxy 2 4 cyclohexadiene 1 carboxylate synthase | 2-Oxoglutarate + H+ + Isochorismate => 2-Succinyl-6-hydroxy-2,4-cyclohexadiene-1-carboxylate + CO2 + Pyruvate | cytosol | 2.2.1.9, 2.5.1.64, 4.1.1.71 | PROKKA_02065 | -
SUCBZS: O-succinylbenzoate-CoA synthase | 2-Succinyl-6-hydroxy-2,4-cyclohexadiene-1-carboxylate => H2O + O-Succinylbenzoate | cytosol | 4.2.1.113 | PROKKA_02064 | -
SUCBZL: O-succinylbenzoate-CoA ligase | ATP + Coenzyme A + O-Succinylbenzoate => AMP + Diphosphate + O-Succinylbenzoyl-CoA | cytosol | 6.2.1.26 | PROKKA_02200 | -
NPHS: Naphthoate synthase | O-Succinylbenzoyl-CoA => Coenzyme A + 1,4-Dihydroxy-2-naphthoate | cytosol | 4.1.3.36 | PROKKA_02199 | -
DXPS: 1-deoxy-D-xylulose 5-phosphate synthase | Glyceraldehyde 3-phosphate + H+ + Pyruvate => CO2 + 1-deoxy-D-xylulose 5-phosphate | cytosol | 2.2.1.7 | PROKKA_01053 | -
DXPRIi: 1-deoxy-D-xylulose reductoisomerase | 1-deoxy-D-xylulose 5-phosphate + H+ + Nicotinamide adenine dinucleotide phosphate - reduced => 2-C-methyl-D-erythritol 4-phosphate + Nicotinamide adenine dinucleotide phosphate | cytosol | 1.1.1.267 | PROKKA_00080 | -
PDX5PS: Pyridoxine 5'-phosphate synthase | 1-deoxy-D-xylulose 5-phosphate + Nicotinamide adenine dinucleotide + O-Phospho-4-hydroxy-L-threonine => CO2 + H+ + 2 H2O + Nicotinamide adenine dinucleotide - reduced + Pyridoxine 5'-phosphate + Phosphate | cytosol | - | - | -
PDX5POi: Pyridoxine 5'-phosphate oxidase | O2 + Pyridoxine 5'-phosphate => Hydrogen peroxide + Pyridoxal 5'-phosphate | cytosol | 1.4.3.5 | PROKKA_00764 | -
THZPSN: Thiazole phosphate synthesis | ATP + L-Cysteine + 1-deoxy-D-xylulose 5-phosphate + L-Tyrosine => 4-Methyl-5-(2-phosphoethyl)-thiazole + L-Alanine + AMP + CO2 + H+ + H2O + Diphosphate + 4-Hydroxy-benzyl alcohol | cytosol | - | PROKKA_01394 or PROKKA_02219 or PROKKA_02221 | -
LDH_L: L-lactate dehydrogenase | L-Lactate + Nicotinamide adenine dinucleotide <=> H+ + Nicotinamide adenine dinucleotide - reduced + Pyruvate | cytosol | 1.1.1.27 | PROKKA_01244 | -
PC: Pyruvate carboxylase | ATP + Bicarbonate + Pyruvate => ADP + H+ + Oxaloacetate + Phosphate | cytosol | 6.4.1.1 | PROKKA_01044 or PROKKA_01648 | -
MDH: Malate dehydrogenase | L-Malate + Nicotinamide adenine dinucleotide <=> H+ + Nicotinamide adenine dinucleotide - reduced + Oxaloacetate | cytosol | 1.1.1.299, 1.1.1.37 | PROKKA_01244 | -
PEPCK_re: PEPCK re | GTP + Oxaloacetate => CO2 + GDP + Phosphoenolpyruvate | cytosol | 4.1.1.32 | PROKKA_01711 | -
ACNPLYS: N-Acetylneuraminate pyruvate-lyase | N-Acetyl-D-mannosamine + H2O + Phosphoenolpyruvate => N-Acetylneuraminate + Phosphate | cytosol | 2.5.1.56 | PROKKA_00168 | -
ACNML: N-Acetylneuraminate lyase | N-Acetylneuraminate => N-Acetyl-D-mannosamine + Pyruvate | cytosol | 4.1.3.3 | - | -
PDH: Pyruvate dehydrogenase | Coenzyme A + Nicotinamide adenine dinucleotide + Pyruvate => Acetyl-CoA + CO2 + Nicotinamide adenine dinucleotide - reduced | cytosol | 1.2.1, 1.2.1.51, 1.2.4.1 | PROKKA_01790 or (PROKKA_01011 and PROKKA_02177) or (PROKKA_01012 and PROKKA_01829) or (PROKKA_01790 and PROKKA_01829) or (PROKKA_01011 and PROKKA_01790 and PROKKA_02177) | -
KAS15: Beta-ketoacyl-ACP synthase (2) | Acetyl-CoA + H+ + Malonyl-[acyl-carrier protein] => Acetoacetyl-ACP + CO2 + Coenzyme A | cytosol | 2.3.1.180 | PROKKA_01090 or PROKKA_01473 | -
3OAR40: 3-oxoacyl-[acyl-carrier-protein] reductase (n-C4:0) | Acetoacetyl-ACP + H+ + Nicotinamide adenine dinucleotide phosphate - reduced <=> (3R)-3-Hydroxyacyl-[acyl-carrier protein] + Nicotinamide adenine dinucleotide phosphate | cytosol | 1.1.1.100 | PROKKA_00112 or PROKKA_01403 | -
3HAD40: 3-hydroxyacyl-[acyl-carrier-protein] dehydratase (n-C4:0) | (3R)-3-Hydroxyacyl-[acyl-carrier protein] => But-2-enoyl-[acyl-carrier protein] + H2O | cytosol | 4.2.1.58 | - | -
EAR40x: Enoyl-[acyl-carrier-protein] reductase (NADH) (n-C4:0) | But-2-enoyl-[acyl-carrier protein] + H+ + Nicotinamide adenine dinucleotide - reduced => Butyryl-ACP (n-C4:0ACP) + Nicotinamide adenine dinucleotide | cytosol | 2.3.1.- | - | -
3OAS60: 3-oxoacyl-[acyl-carrier-protein] synthase (n-C6:0) | Butyryl-ACP (n-C4:0ACP) + H+ + Malonyl-[acyl-carrier protein] => 3-Oxohexanoyl-[acyl-carrier protein] + Acyl carrier protein + CO2 | cytosol | 2.3.1.86 | PROKKA_01090 or PROKKA_01473 | -
3OAR60: 3-oxoacyl-[acyl-carrier-protein] reductase (n-C6:0) | 3-Oxohexanoyl-[acyl-carrier protein] + H+ + Nicotinamide adenine dinucleotide phosphate - reduced <=> (R)-3-Hydroxyhexanoyl-[acyl-carrier protein] + Nicotinamide adenine dinucleotide phosphate | cytosol | 1.1.1.100, 2.3.1.-, 2.3.1.85 | PROKKA_00112 or PROKKA_01403 | -
3HAD60: 3-hydroxyacyl-[acyl-carrier-protein] dehydratase (n-C6:0) | (R)-3-Hydroxyhexanoyl-[acyl-carrier protein] => H2O + Trans-Hex-2-enoyl-[acyl-carrier protein] | cytosol | 2.3.1.-, 2.3.1.85, 2.3.1.86 | - | -
EAR60x: Enoyl-[acyl-carrier-protein] reductase (NADH) (n-C6:0) | H+ + Nicotinamide adenine dinucleotide - reduced + Trans-Hex-2-enoyl-[acyl-carrier protein] => Hexanoyl-ACP (n-C6:0ACP) + Nicotinamide adenine dinucleotide | cytosol | 2.3.1.- | - | -
3OAS80: 3-oxoacyl-[acyl-carrier-protein] synthase (n-C8:0) | H+ + Hexanoyl-ACP (n-C6:0ACP) + Malonyl-[acyl-carrier protein] => 3-Oxooctanoyl-[acyl-carrier protein] + Acyl carrier protein + CO2 | cytosol | 2.3.1.86 | PROKKA_01090 or PROKKA_01473 | -
3OAR80: 3-oxoacyl-[acyl-carrier-protein] reductase (n-C8:0) | 3-Oxooctanoyl-[acyl-carrier protein] + H+ + Nicotinamide adenine dinucleotide phosphate - reduced <=> (R)-3-Hydroxyoctanoyl-[acyl-carrier protein] + Nicotinamide adenine dinucleotide phosphate | cytosol | 1.1.1.100, 2.3.1.-, 2.3.1.85 | PROKKA_00112 or PROKKA_01403 | -
3HAD80: 3-hydroxyacyl-[acyl-carrier-protein] dehydratase (n-C8:0) | (R)-3-Hydroxyoctanoyl-[acyl-carrier protein] => H2O + Trans-Oct-2-enoyl-[acyl-carrier protein] | cytosol | 2.3.1.-, 2.3.1.85, 2.3.1.86 | - | -
EAR80x: Enoyl-[acyl-carrier-protein] reductase (NADH) (n-C8:0) | H+ + Nicotinamide adenine dinucleotide - reduced + Trans-Oct-2-enoyl-[acyl-carrier protein] => Nicotinamide adenine dinucleotide + Octanoyl-ACP (n-C8:0ACP) | cytosol | 2.3.1.- | - | -
LIPOCT: Lipoyl(octanoyl) transferase | H+ + Octanoyl-ACP (n-C8:0ACP) => Acyl carrier protein + Octanoate (protein bound) | cytosol | - | PROKKA_01008 | -
LIPOS: Lipoate synthase | [4Fe-4S] iron-sulfur cluster + 2 S-Adenosyl-L-methionine + H+ + Nicotinamide adenine dinucleotide + Octanoate (protein bound) => [2Fe-2S] iron-sulfur cluster + 2 5'-Deoxyadenosine + 2 Fe2+ + Lipoate (protein bound) + 2 L-Methionine + Nicotinamide adenine dinucleotide - reduced | cytosol | - | PROKKA_01007 | -
BTS5: Biotin synthase | [2Fe-2S] iron-sulfur cluster + S-Adenosyl-L-methionine + Dethiobiotin => [2Fe-1S] desulfurated iron-sulfur cluster + Biotin + 5'-Deoxyadenosine + H+ + L-Methionine | cytosol | - | - | -
I2FE2SR: ISC [2Fe-2S] regeneration | [2Fe-1S] desulfurated iron-sulfur cluster + IscS with bound sulfur + IscU scaffold protein => 4 H+ + IscS sulfur acceptor protein + IscU with bound [2Fe-2S] cluster | cytosol | - | PROKKA_00945 | -
I2FE2SS2: ISC [2Fe-2S] Synthesis II | Flavin adenine dinucleotide reduced + 2 Fe2+ + 2 IscS with bound sulfur + IscU with bound [2Fe-2S] cluster => Flavin adenine dinucleotide oxidized + 6 H+ + 2 IscS sulfur acceptor protein + IscU with two bound [2Fe-2S] clusters | cytosol | - | PROKKA_00945 | -
I4FE4SR: ISC [4Fe-4S] Reduction | Flavin adenine dinucleotide reduced + 2 H+ + IscU with two bound [2Fe-2S] clusters => Flavin adenine dinucleotide oxidized + IscU with bound [4Fe-4S] cluster | cytosol | - | PROKKA_00945 | -
I4FE4ST: ISC [4Fe-4S] Transfer | 4 H+ + IscU with bound [4Fe-4S] cluster => [4Fe-4S] iron-sulfur cluster + IscU scaffold protein | cytosol | - | PROKKA_00945 | -
I2FE2ST: ISC [2Fe-2S] Transfer | 4 H+ + IscU with bound [2Fe-2S] cluster => [2Fe-2S] iron-sulfur cluster + IscU scaffold protein | cytosol | - | PROKKA_00945 | -
S2FE2SR: SUF [2Fe-2S] regeneration | [2Fe-1S] desulfurated iron-sulfur cluster + ATP + H2O + SufBCD scaffold complex + SufSE with bound sulfur => ADP + 5 H+ + Phosphate + SufBCD with bound [2Fe-2S] cluster + SufSE sulfur acceptor complex | cytosol | - | (PROKKA_01216 and PROKKA_01217) or (PROKKA_01215 and PROKKA_01216 and PROKKA_01217) | -
S2FE2SS2: SUF [2Fe-2S] Synthesis II | ATP + Flavin adenine dinucleotide reduced + 2 Fe2+ + H2O + SufBCD with bound [2Fe-2S] cluster + 2 SufSE with bound sulfur => ADP + Flavin adenine dinucleotide oxidized + 7 H+ + Phosphate + SufBCD with two bound [2Fe-2S] clusters + 2 SufSE sulfur acceptor complex | cytosol | - | (PROKKA_01216 and PROKKA_01217) or (PROKKA_01215 and PROKKA_01216 and PROKKA_01217) | -
S4FE4SR: SUF [4Fe-4S] Reduction | Flavin adenine dinucleotide reduced + 2 H+ + SufBCD with two bound [2Fe-2S] clusters => Flavin adenine dinucleotide oxidized + SufBCD with bound [4Fe-4S] cluster | cytosol | - | (PROKKA_01216 and PROKKA_01217) or (PROKKA_01215 and PROKKA_01216 and PROKKA_01217) | -
S4FE4ST: SUF [4Fe-4S] Transfer | 4 H+ + SufBCD with bound [4Fe-4S] cluster => [4Fe-4S] iron-sulfur cluster + SufBCD scaffold complex | cytosol | - | PROKKA_01215 and PROKKA_01216 and PROKKA_01217 | -
S2FE2ST: SUF [2Fe-2S] Transfer | 4 H+ + SufBCD with bound [2Fe-2S] cluster => [2Fe-2S] iron-sulfur cluster + SufBCD scaffold complex | cytosol | - | PROKKA_01215 and PROKKA_01216 and PROKKA_01217 | -
5DOAN: 5'-deoxyadenosine nuclosidase | 5'-Deoxyadenosine + H2O => 5'-deoxyribose + Adenine | cytosol | - | PROKKA_00063 | -
ADPT: Adenine phosphoribosyltransferase | Adenine + 5-Phospho-alpha-D-ribose 1-diphosphate => AMP + Diphosphate | cytosol | 2.4.2.7, 2.4.2.8 | PROKKA_00003 | -
METAT: Methionine adenosyltransferase | ATP + H2O + L-Methionine => S-Adenosyl-L-methionine + Phosphate + Diphosphate | cytosol | 2.5.1.6 | PROKKA_01298 | -
AMMQLT8: S-adenosylmethione:2-demthylmenaquinole methyltransferase (menaquinone 8) | 2-Demethylmenaquinol 8 + S-Adenosyl-L-methionine => S-Adenosyl-L-homocysteine + H+ + Menaquinol 8 | cytosol | 2.1.1.163 | PROKKA_00851 | -
AHCYSNS: S-adenosylhomocysteine nucleosidase | S-Adenosyl-L-homocysteine + H2O => Adenine + S-Ribosyl-L-homocysteine | cytosol | 3.2.2.9 | PROKKA_00063 | -
RHCCE: S-ribosylhomocysteine cleavage enzyme | S-Ribosyl-L-homocysteine => 4,5-dihydroxy-2,3-pentanedione + L-Homocysteine | cytosol | 4.4.1.21 | PROKKA_00064 | -
DHPTDCs: 4,5-dihydroxy-2,3-pentanedione cyclization (spontaneous) | 4,5-dihydroxy-2,3-pentanedione => H2O + 4-hydroxy-5-methyl-3(2H)-furanone | cytosol | - | none (spontaneous) | -
HCYSMT: Homocysteine S-methyltransferase | S-Adenosyl-L-methionine + L-Homocysteine => S-Adenosyl-L-homocysteine + H+ + L-Methionine | cytosol | 2.1.1, 2.1.1.10 | PROKKA_00903 | -
CYTOM: Cytosine 5 methyltransferase | S-Adenosyl-L-methionine + Cytosine <=> S-Adenosyl-L-homocysteine + H+ + 5-Methylcytosine | cytosol | 2.1.1.37 | - | -
MCSNAH: 5-Methylcytosine aminohydrolase | H+ + H2O + 5-Methylcytosine <=> Ammonium + Thymine | cytosol | 3.5.4.1 | PROKKA_00470 | -
METOX1s: Methionine oxidation (spontaneous) | Hydrogen peroxide + L-Methionine => H2O + L-Methionine Sulfoxide | cytosol | - | none (spontaneous) | -
METSOXR1: L-methionine-S-oxide reductase | L-Methionine Sulfoxide + Reduced thioredoxin => H2O + L-Methionine + Oxidized thioredoxin | cytosol | 1.8.4.13, 1.8.4.14 | PROKKA_00710 or PROKKA_01491 or PROKKA_02044 or (PROKKA_00710 and PROKKA_01491) or (PROKKA_01491 and PROKKA_02044) | -
METOX2s: Methionine oxidation 2 (spontaneous) | Hydrogen peroxide + L-Methionine => H2O + L-methionine-R-sulfoxide | cytosol | - | none (spontaneous) | -
METSOXR2: L-methionine-R-sulfoxide reductase | L-methionine-R-sulfoxide + Reduced thioredoxin => H2O + L-Methionine + Oxidized thioredoxin | cytosol | 1.8.4.14 | PROKKA_00710 or PROKKA_01056 or PROKKA_01491 or PROKKA_02044 | -
METSR_S2: L methionine S oxide reductase  H2O2 | Hydrogen peroxide + L-Methionine => H2O + L Methionine S oxide | cytosol | - | PROKKA_01491 | -
METSR_S1: L methionine S oxide reductase  trdrd | Reduced thioredoxin + L Methionine S oxide => H2O + L-Methionine + Oxidized thioredoxin | cytosol | 1.8.4.13, 1.8.4.14 | PROKKA_01491 | -
TRDR: Thioredoxin reductase (NADPH) | H+ + Nicotinamide adenine dinucleotide phosphate - reduced + Oxidized thioredoxin => Nicotinamide adenine dinucleotide phosphate + Reduced thioredoxin | cytosol | 1.6.4.5, 1.8.1.9 | PROKKA_00710 or PROKKA_00711 or PROKKA_02044 | -
NTRARz | Nitrate + Reduced thioredoxin => H2O + Nitrite + Oxidized thioredoxin | cytosol | - | PROKKA_00457 | -
NTRIR2x: Nitrite Reductase (NADH) | 5 H+ + 3 Nicotinamide adenine dinucleotide - reduced + Nitrite => 2 H2O + 3 Nicotinamide adenine dinucleotide + Ammonium | cytosol | 1.7.1.15, 1.7.1.4 | PROKKA_01432 or PROKKA_01433 or (PROKKA_01432 and PROKKA_01433) | -
NTRIRx: Nitrite reductase (NADH) | 4 H+ + 3 Nicotinamide adenine dinucleotide - reduced + Nitrite => H2O + 3 Nicotinamide adenine dinucleotide + Ammonium hydroxide | cytosol | - | PROKKA_01433 | -
NH4OHDs: NH4OH dissociation | H+ + Ammonium hydroxide <=> H2O + Ammonium | cytosol | - | - | -
NTRIRy: Nitrite reductase (NADPH) | 4 H+ + 3 Nicotinamide adenine dinucleotide phosphate - reduced + Nitrite => H2O + 3 Nicotinamide adenine dinucleotide phosphate + Ammonium hydroxide | cytosol | 1.7.1.4 | PROKKA_01433 | -
PAPSR: Phosphoadenylyl-sulfate reductase (thioredoxin) | 3'-Phosphoadenylyl sulfate + Reduced thioredoxin => 2 H+ + Adenosine 3',5'-bisphosphate + Sulfite + Oxidized thioredoxin | cytosol | 1.8.4.8 | PROKKA_00710 or PROKKA_02044 | -
BPNT: 3',5'-bisphosphate nucleotidase | H2O + Adenosine 3',5'-bisphosphate => AMP + Phosphate | cytosol | 3.1.3.7, 3.1.3.97 | - | -
SO3R: Sulfite reductase | 5 H+ + 3 Nicotinamide adenine dinucleotide - reduced + Sulfite => 3 H2O + Hydrogen sulfide + 3 Nicotinamide adenine dinucleotide | cytosol | - | - | -
CYSS_2: Cysteine synthase | O-Acetyl-L-serine + Hydrogen sulfide => Acetate + L-Cysteine | cytosol | 2.5.1.47, 2.5.1.65 | PROKKA_02171 | -
SHSL1: O-succinylhomoserine lyase (L-cysteine) | L-Cysteine + O-Succinyl-L-homoserine => L-Cystathionine + H+ + Succinate | cytosol | 2.5.1.48 | PROKKA_00463 or PROKKA_01695 | -
CYSTL: Cystathionine b-lyase | L-Cystathionine + H2O => L-Homocysteine + Ammonium + Pyruvate | cytosol | 4.4.1.8 | PROKKA_00103 or PROKKA_01695 | -
PDHa: Pyruvate dehydrogenase (lipoamide) | H+ + Pyruvate + Lipoamide => CO2 + S-Acetyldihydrolipoamide | cytosol | 1.2.4.1 | PROKKA_01790 or (PROKKA_01830 and PROKKA_01831) | -
PDHbr: Pyruvate dehydrogenase (dihydrolipoamide) reversible | Coenzyme A + S-Acetyldihydrolipoamide <=> Acetyl-CoA + Dihydrolipoamide | cytosol | 2.3.1.12, 2.3.1.168 | - | -
KAS2: B-ketoacyl synthetase (n-C14:0) | Acetyl-CoA + 17 H+ + 6 Malonyl-CoA + 12 Nicotinamide adenine dinucleotide phosphate - reduced => 6 CO2 + 7 Coenzyme A + 5 H2O + 12 Nicotinamide adenine dinucleotide phosphate + Tetradecanoate (n-C14:0) | cytosol | 2.3.1.41 | PROKKA_01090 or (PROKKA_00112 and PROKKA_01090) | -
KAS7: B-ketoacyl synthetase (n-C16:1) | Acetyl-CoA + 19 H+ + 7 Malonyl-CoA + 13 Nicotinamide adenine dinucleotide phosphate - reduced => 7 CO2 + 8 Coenzyme A + 6 H2O + Hexadecenoate (n-C16:1) + 13 Nicotinamide adenine dinucleotide phosphate | cytosol | - | PROKKA_01090 or (PROKKA_00112 and PROKKA_01090) | -
FACOAL161: Fatty acid  CoA ligase  hexadecenoate | ATP + Coenzyme A + Hexadecenoate (n-C16:1) => AMP + Hexadecenoyl-CoA (n-C16:1CoA) + Diphosphate | cytosol | - | PROKKA_00004 or PROKKA_01825 | -
FACOAE161: Fatty-acid-CoA thioesterase (hexadecenoate) | H2O + Hexadecenoyl-CoA (n-C16:1CoA) => Coenzyme A + H+ + Hexadecenoate (n-C16:1) | cytosol | - | PROKKA_01456 | -
KAS8: B-ketoacyl synthetase (palmitate, n-C16:0) | Acetyl-CoA + 20 H+ + 7 Malonyl-CoA + 14 Nicotinamide adenine dinucleotide phosphate - reduced => 7 CO2 + 8 Coenzyme A + 6 H2O + Hexadecanoate (n-C16:0) + 14 Nicotinamide adenine dinucleotide phosphate | cytosol | 2.3.1.41, 2.3.1.85 | PROKKA_01090 or (PROKKA_00112 and PROKKA_01090) | -
PTAr: Phosphotransacetylase | Acetyl-CoA + Phosphate <=> Acetyl phosphate + Coenzyme A | cytosol | 2.3.1.8 | PROKKA_00546 | -
SERAT: Serine O-acetyltransferase | Acetyl-CoA + L-Serine <=> O-Acetyl-L-serine + Coenzyme A | cytosol | 2.3.1.30 | PROKKA_02172 | -
SLCYSS: O-acetyl-L-serine sulfhydrylase | O-Acetyl-L-serine + Thiosulfate => Acetate + S-Sulfo-L-cysteine | cytosol | 2.5.1.47 | PROKKA_01579 or PROKKA_02171 | -
PDHcr: Pyruvate dehydrogenase (dihydrolipoamide dehydrogenase) reversible | Nicotinamide adenine dinucleotide + Dihydrolipoamide => H+ + Nicotinamide adenine dinucleotide - reduced + Lipoamide | cytosol | 1.8.1, 1.8.1.4 | PROKKA_00137 or PROKKA_01790 | -
AKGDa: Oxoglutarate dehydrogenase (lipoamide) | 2-Oxoglutarate + H+ + Lipoamide <=> CO2 + S Succinyldihydrolipoamide | cytosol | 1.2.4.2 | - | -
AKGDb: Oxoglutarate dehydrogenase (dihydrolipoamide S-succinyltransferase) | Coenzyme A + S Succinyldihydrolipoamide => Succinyl-CoA + Dihydrolipoamide | cytosol | 2.3.1.61 | PROKKA_01011 | -
HSST: Homoserine O-succinyltransferase | L-Homoserine + Succinyl-CoA => Coenzyme A + O-Succinyl-L-homoserine | cytosol | 2.3.1.46 | - | -
SHSL2r: O-succinylhomoserine lyase (H2S) | Hydrogen sulfide + O-Succinyl-L-homoserine => H+ + L-Homocysteine + Succinate | cytosol | 2.5.1.-, 2.5.1.48 | PROKKA_00463 or PROKKA_01695 | -
SUCOAS: Succinyl-CoA synthetase (ADP-forming) | ATP + Coenzyme A + Succinate <=> ADP + Phosphate + Succinyl-CoA | cytosol | 6.2.1.5 | PROKKA_01765 and PROKKA_01766 | -
SSCOARy: Succinyl-coA reductase (NADPH) | H+ + Nicotinamide adenine dinucleotide phosphate - reduced + Succinyl-CoA <=> Coenzyme A + Nicotinamide adenine dinucleotide phosphate + Succinic semialdehyde | cytosol | 1.2.1.76 | PROKKA_01267 | -
SSALx: Succinate-semialdehyde dehydrogenase (NAD) | H2O + Nicotinamide adenine dinucleotide + Succinic semialdehyde => 2 H+ + Nicotinamide adenine dinucleotide - reduced + Succinate | cytosol | 1.2.1.16, 1.2.1.24 | PROKKA_01267 | -
SSALy: Succinate-semialdehyde dehydrogenase (NADP) | H2O + Nicotinamide adenine dinucleotide phosphate + Succinic semialdehyde => 2 H+ + Nicotinamide adenine dinucleotide phosphate - reduced + Succinate | cytosol | 1.2.1.16, 1.2.1.79 | PROKKA_01267 | -
SHSL4r: O succinylhomoserine lyase  elimination   reversible | H2O + O-Succinyl-L-homoserine => 2-Oxobutanoate + H+ + Ammonium + Succinate | cytosol | 2.5.1.48, 4.2.99.9, 4.3.1 | PROKKA_01695 | -
POX2: Pyruvate Oxidase (2) | H+ + H2O + 1.5 O2 + Phosphate + Pyruvate => Acetyl phosphate + CO2 + 2 Hydrogen peroxide | cytosol | - | - | -
PPS: Phosphoenolpyruvate synthase | ATP + H2O + Pyruvate => AMP + 2 H+ + Phosphoenolpyruvate + Phosphate | cytosol | 2.7.9.2 | PROKKA_00332 | -
DDPA: 3-deoxy-D-arabino-heptulosonate 7-phosphate synthetase | D-Erythrose 4-phosphate + H2O + Phosphoenolpyruvate => 2-Dehydro-3-deoxy-D-arabino-heptonate 7-phosphate + Phosphate | cytosol | 2.5.1.54 | PROKKA_01643 | -
DHQS: 3-dehydroquinate synthase | 2-Dehydro-3-deoxy-D-arabino-heptonate 7-phosphate => 3-Dehydroquinate + Phosphate | cytosol | 4.2.3.4 | PROKKA_01313 | -
DHQTi: 3-dehydroquinate dehydratase, irreversible | 3-Dehydroquinate => 3-Dehydroshikimate + H2O | cytosol | 4.2.1.10 | PROKKA_00338 | -
DHSKDH: Dehydroshikimate dehydratase | 3-Dehydroshikimate => H2O + 3,4-Dihydroxybenzoate | cytosol | 4.2.1.118 | - | -
PCADYOX: Protocatechuate 3 4 dioxygenase | O2 + 3,4-Dihydroxybenzoate => 2 H+ + Cis,cis-Butadiene-1,2,4-tricarboxylate | cytosol | 1.13.11.3 | - | -
MUCCY_kt: MUCCY kt | H+ + Cis,cis-Butadiene-1,2,4-tricarboxylate => 4-Carboxymuconolactone | cytosol | 5.5.1.2 | - | -
CMLDC: 4 carboxymuconolactone decarboxylase | 4-Carboxymuconolactone => CO2 + H+ + 5-Oxo-4,5-dihydrofuran-2-acetate | cytosol | 4.1.1.44 | - | -
OXOAEL: 3-oxoadipate enol-lactone hydrolase | H2O + 5-Oxo-4,5-dihydrofuran-2-acetate => H+ + 3-Oxoadipate | cytosol | 3.1.1.24 | PROKKA_02204 | -
SHK3Dr: Shikimate dehydrogenase | 3-Dehydroshikimate + H+ + Nicotinamide adenine dinucleotide phosphate - reduced <=> Nicotinamide adenine dinucleotide phosphate + Shikimate | cytosol | 1.1.1.25, 1.1.1.282 | PROKKA_00681 or PROKKA_01316 | -
SHKK: Shikimate kinase | ATP + Shikimate => ADP + H+ + Shikimate 5-phosphate | cytosol | 2.7.1.71 | PROKKA_01314 | -
PSCVT: 3-phosphoshikimate 1-carboxyvinyltransferase | Phosphoenolpyruvate + Shikimate 5-phosphate <=> 5-O-(1-Carboxyvinyl)-3-phosphoshikimate + Phosphate | cytosol | 2.5.1.19 | PROKKA_00987 or PROKKA_01670 | -
CHORS: Chorismate synthase | 5-O-(1-Carboxyvinyl)-3-phosphoshikimate => Chorismate + Phosphate | cytosol | 4.2.3.5 | PROKKA_01315 | -
ANS: Anthranilate synthase | Chorismate + L-Glutamine => Anthranilate + L-Glutamate + H+ + Pyruvate | cytosol | 4.1.3.27 | PROKKA_00591 or PROKKA_01098 | -
ANPRT: Anthranilate phosphoribosyltransferase | Anthranilate + 5-Phospho-alpha-D-ribose 1-diphosphate => Diphosphate + N-(5-Phospho-D-ribosyl)anthranilate | cytosol | 2.4.2.18 | PROKKA_00591 or PROKKA_01259 | -
PRAIi: Phosphoribosylanthranilate isomerase (irreversible) | N-(5-Phospho-D-ribosyl)anthranilate => 1-(2-Carboxyphenylamino)-1-deoxy-D-ribulose 5-phosphate | cytosol | 5.3.1.24 | PROKKA_00026 | -
IGPS: Indole-3-glycerol-phosphate synthase | 1-(2-Carboxyphenylamino)-1-deoxy-D-ribulose 5-phosphate + H+ => C'-(3-Indolyl)-glycerol 3-phosphate + CO2 + H2O | cytosol | 4.1.1.48 | PROKKA_01101 | -
TRPS1: Tryptophan synthase (indoleglycerol phosphate) | C'-(3-Indolyl)-glycerol 3-phosphate + L-Serine => Glyceraldehyde 3-phosphate + H2O + L-Tryptophan | cytosol | 4.2.1.20 | PROKKA_01102 and PROKKA_01103 | -
FBA: Fructose-bisphosphate aldolase | D-Fructose 1,6-bisphosphate <=> Dihydroxyacetone phosphate + Glyceraldehyde 3-phosphate | cytosol | 4.1.2.13 | PROKKA_00581 | -
G3PD1: Glycerol-3-phosphate dehydrogenase (NAD) | Glycerol 3-phosphate + Nicotinamide adenine dinucleotide <=> Dihydroxyacetone phosphate + H+ + Nicotinamide adenine dinucleotide - reduced | cytosol | 1.1.1.8, 1.1.1.94 | PROKKA_01656 or PROKKA_02153 | -
MGSA: Methylglyoxal synthase | Dihydroxyacetone phosphate => Methylglyoxal + Phosphate | cytosol | 4.2.3.3 | PROKKA_00541 (can also be spontaneous) | -
ALR2: Aldose reductase (methylglyoxal) | H+ + Methylglyoxal + Nicotinamide adenine dinucleotide phosphate - reduced => Acetol + Nicotinamide adenine dinucleotide phosphate | cytosol | 1.1.1, 1.1.1.- | PROKKA_00255 or PROKKA_02274 | -
ALR3: Aldose reductase (acetol) | Acetol + H+ + Nicotinamide adenine dinucleotide phosphate - reduced => (S)-Propane-1,2-diol + Nicotinamide adenine dinucleotide phosphate | cytosol | - | - | -
LCARS: Lacaldehyde reductase (S-propane-1,2-diol forming) | H+ + L-Lactaldehyde + Nicotinamide adenine dinucleotide - reduced <=> (S)-Propane-1,2-diol + Nicotinamide adenine dinucleotide | cytosol | 1.1.1.77 | - | -
TPI: Triose-phosphate isomerase | Dihydroxyacetone phosphate <=> Glyceraldehyde 3-phosphate | cytosol | 5.3.1.1 | PROKKA_01189 or PROKKA_01190 | -
GAPD: Glyceraldehyde-3-phosphate dehydrogenase | Glyceraldehyde 3-phosphate + Nicotinamide adenine dinucleotide + Phosphate <=> 3-Phospho-D-glyceroyl phosphate + H+ + Nicotinamide adenine dinucleotide - reduced | cytosol | 1.2.1.12, 1.2.1.59 | PROKKA_00606 or PROKKA_01188 | -
PGK: Phosphoglycerate kinase | 3-Phospho-D-glycerate + ATP <=> 3-Phospho-D-glyceroyl phosphate + ADP | cytosol | 2.7.2.3 | PROKKA_01189 | -
PGK_1: Phosphoglycerate kinase | 3-Phospho-D-glyceroyl phosphate + ADP <=> 3-Phospho-D-glycerate + ATP | cytosol | - | PROKKA_01189 | -
PGM: Phosphoglycerate mutase | D-Glycerate 2-phosphate <=> 3-Phospho-D-glycerate | cytosol | 5.4.2.1, 5.4.2.11, 5.4.2.12 | PROKKA_00279 or PROKKA_01693 or PROKKA_01811 | -
PGM_1: Phosphoglycerate mutase | 3-Phospho-D-glycerate <=> D-Glycerate 2-phosphate | cytosol | - | PROKKA_01811 | -
ENO: Enolase | D-Glycerate 2-phosphate <=> H2O + Phosphoenolpyruvate | cytosol | 4.2.1.11 | PROKKA_00227 | -
DHAPT: Dihydroxyacetone phosphotransferase | Dihydroxyacetone + Phosphoenolpyruvate => Dihydroxyacetone phosphate + Pyruvate | cytosol | 2.7.1.121 | PROKKA_01805 | -
PYK: Pyruvate kinase | ADP + H+ + Phosphoenolpyruvate => ATP + Pyruvate | cytosol | 2.7.1.40 | PROKKA_01090 or PROKKA_01149 | -
PLPS: Pyridoxal-5-phosphate synthase | Glyceraldehyde 3-phosphate + L-Glutamine + Alpha-D-Ribose 5-phosphate => L-Glutamate + H+ + 3 H2O + Phosphate + Pyridoxal 5'-phosphate | cytosol | - | PROKKA_01927 and PROKKA_01928 | -
GLUR: Glutamate racemase | D-Glutamate <=> L-Glutamate | cytosol | 5.1.1.3 | PROKKA_01538 | -
GLUTRS: Glutamyl-tRNA synthetase | ATP + L-Glutamate + TRNA (Glu) => AMP + L-Glutamyl-tRNA(Glu) + Diphosphate | cytosol | 6.1.1, 6.1.1.17, 6.1.1.24 | PROKKA_02067 | -
GLUTRR: Glutamyl-tRNA reductase | L-Glutamyl-tRNA(Glu) + H+ + Nicotinamide adenine dinucleotide phosphate - reduced => L-Glutamate 1-semialdehyde + Nicotinamide adenine dinucleotide phosphate + TRNA (Glu) | cytosol | 1.2.1.70 | PROKKA_00897 | -
G1SAT: Glutamate-1-semialdehyde aminotransferase | L-Glutamate 1-semialdehyde <=> 5-Amino-4-oxopentanoate | cytosol | 5.4.3.8 | PROKKA_00908 | -
PPBNGS: Porphobilinogen synthase | 2 5-Amino-4-oxopentanoate => H+ + 2 H2O + Porphobilinogen | cytosol | 4.2.1.24 | PROKKA_00905 | -
HMBS: Hydroxymethylbilane synthase | H2O + 4 Porphobilinogen => Hydroxymethylbilane + 4 Ammonium | cytosol | 2.5.1.61, 4.3.1.8 | PROKKA_00902 | -